MNXR206237: reaction in the MetaNetX namespace

Reaction: R total 2 position + 1-heptadecanoyl-sn-glycero-3-phosphocholine = Phosphatidylcholine + H2O
Not balanced or not checked.
Compounds:
- R total 2 position (MNXM1563867; vmhM:Rtotal2), CO2*, charge -1, SMILES [*]C(=O)[O-]
- 1-heptadecanoyl-sn-glycero-3-phosphocholine (MNXM60745; chebi:74340), C25H52NO7P, charge 0, SMILES CCCCCCCCCCCCCCCCC(=O)OC[C@@H](O)COP(=O)([O-])OCC[N+](C)(C)C
- Phosphatidylcholine (MNXM1564056; vmhM:pchol_hs), C10H18NO8P*2, charge 0, SMILES [*]C(=O)OCC(COP(=O)([O-])OCC[N+](C)(C)C)OC([*])=O
- H2O (WATER; mnx:WATER), H2O, charge 0, SMILES [H]O[H]

The same reaction in each source database:
- VMH PCHOLHEP_HSPLA2: Water + Phosphatidylcholine => h + R total 2 position + 1-Heptadecanoylglycerophosphocholine
